Pathway figure: Nuclear factor-kappaB (NF-kappaB) signaling pathway
Paper: Cell-Type Targeted NF-kappaB Inhibition for the Treatment of Inflammatory Diseases. Bettina Sehnert, et al. Cells. 2020 Jul;9(7):1627. PMC7407293, F1
Candidate Homo sapiens genes, from OCR of the figure and alias matching: CD40, BCR, RELB

Caption: Nuclear factor-kappaB (NF-kappaB) signaling pathway. The canonical pathway (left) is activated through different receptors including TNF-receptor (TNF-R), IL-1 receptor (IL-1R), B-cell receptor (BCR), T-cell receptor (TCR), Toll-like receptor, RANK, and CD40. IKK/NEMO-induced phosphorylation of IkappB-alpha leads to nuclear translocation of NF-kappaB heterodimers (p50/p65, p50/c-Rel) and transcriptional activation of target genes. The non-canonical pathway (right) is activated through CD40, B-cell-activating factor receptor (BAFF-R), lymphotoxin beta receptor (LT2R) and RANK. Processing of p100 leads to the translocation of RelB/p52 heterodimers into the nucleus and activates target-gene transcription.
